Compound: N,N'-Diacetyllegionaminate
KEGG compound C20418
Also called: Leg5Ac7Ac

Properties:
  Formula: C13H22N2O8
  Exact mass: 334.1376
  Mol weight: 334.32

Reactions:
  CTP + N,N'-Diacetyllegionaminate <=> CMP-N,N'-diacetyllegionaminate + Diphosphate (R10182, EC 2.7.7.82)
  2,4-Diacetamido-2,4,6-trideoxy-D-mannopyranose + Phosphoenolpyruvate + H2O <=> N,N'-Diacetyllegionaminate + Orthophosphate (R10304, EC 2.5.1.101)

Pathways:
  O-Antigen nucleotide sugar biosynthesis (map00541)
  Metabolic pathways (map01100)
  Biosynthesis of nucleotide sugars (map01250)

Modules:
  CMP-Leg5Ac7Ac biosynthesis, UDP-BacNAc4NAc => CMP-Leg5Ac7Ac (M01011)

Cross-references:
  PubChem: 163312155
